DOK2 (docking protein 2)
Homo sapiens, PhosphoSitePlus regulatory sites

Protein type: Adaptor/scaffold
UniProt: O60496

Modified sites with a known effect (1):
- Y139 phosphorylation: CMEENELySSAVTVG | function: molecular association, regulation | protein binding: DOK2 (induced); DOK1 (induced) | note: Dok1/Dok2 oligomerization required for ERK1/2 and NFAT activation | PMID 16177091
